Curated chemical-gene interactions, Comparative Toxicogenomics Database
Organism: Homo sapiens

The compound results in increased expression of protein:
- ABCA1 (PMID 16306803)

The compound results in decreased activity of protein:
- CYP2J2 (PMID 30965050)

Interactions in context:
- the compound inhibits the reaction [ABCB1 protein results in increased transport of Digoxin] (PMID 11895100)
- the compound inhibits the reaction [AGT protein results in increased abundance of Aldosterone] (PMID 18331727)

Compound: efonidipine (MeSH C066425)
